Candidate Homo sapiens genes, from OCR of the figure and alias matching: PDE1A, ADCY3, PPP3CC, CALM2, EGFR, CREBBP, EP300, CTNNB1, TCF7L2, FZD4, PLCB2, JUN, WNT3, PLCB1, MAPK8, PRKACG, RAC2, TP53

Caption: This sub-network focuses on the module characterized by a series of receptors and enzymes regulating Calcium/cAMP homeostasis and involved in the non-canonical Ca+2/WNT signaling pathway. Among them, the most perturbed are the EGFR receptor and its target phospholipase PLCB3, and the routes ITPR1-CAMK2A-CALM2-PPP3CC and ITPR1-CAMK2A-EP300-TCF7L2. JUN is a large sink between this module and the MAPK-JNK one. Nodes and edges are labelled according to the conventions followed in .
Paper: A novel network analysis approach reveals DNA damage, oxidative stress and calcium/cAMP homeostasis-associated biomarkers in frontotemporal dementia. Fernando Palluzzi, et al. PLoS One. 2017;12(10):e0185797. PMC5636111, Fig 4
Pathway figure: Novel network analysis approach reveals DNA damage, oxidative stress and calcium/cAMP homeostasis-associated biomarkers in frontotemporal dementia
